Organism: Streptococcus thermophilus CNRZ1066
Source: RegPrecise 3
Regulator type: Transcription factor
Regulation mode: repressor
Size: 2 genes in 2 operons
Method: comparative genomics reconstruction; positions are relative to the first gene's start codon

Regulated operons:
Operon nagB
  Site: AAAATGGTATATACCAATAT at 42 (score 5.8)
  nagB (str0541): Glucosamine-6-phosphate deaminase (EC 3.5.99.6)
Operon glmS
  Sites: TATATGGAATATACTGTCTT at -107 (score 4.4); CTTATTGACTATACCAATTT at -68 (score 4.8)
  glmS (str0873): Glucosamine--fructose-6-phosphate aminotransferase [isomerizing] (EC 2.6.1.16)

Regulon: NagR regulon
Biological process: N-acetylglucosamine utilization
Effector: N-acetylglucosamine-6-phosphate
Regulator family: GntR/Others
Regulator locus tag: str0887
Regulog: NagR - Streptococcaceae
